MNXR95851: L-2-amino-3-oxobutanoate decarboxylation (spontaneous)

Reaction: aminoacetone + CO2 = (2S)-2-amino-3-oxobutanoate + H(+)
Mass and charge balanced.
Compounds:
- aminoacetone (MNXM1106; chebi:58320), C3H8NO, charge 1, SMILES CC(=O)C[NH3+]
- CO2 (MNXM13; chebi:16526), CO2, charge 0, SMILES O=C=O
- (2S)-2-amino-3-oxobutanoate (MNXM114087; chebi:78948), C4H7NO3, charge 0, SMILES CC(=O)[C@H]([NH3+])C(=O)[O-]
- H(+) (MNXM1; mnx:PROTON), H, charge 1, SMILES [H+]
EC numbers: 1.1.1.381 (3-hydroxy acid dehydrogenase)

The same reaction in each source database:
- BiGG AOBUTDs (L-2-amino-3-oxobutanoate decarboxylation (spontaneous)): Aminoacetone + CO2 CO2 = L-2-Amino-3-oxobutanoate + H+
- BiGG AOBUTDsm (L-2-amino-3-oxobutanoate decarboxylation, mitochondrial (spontaneous)): CO2 CO2 + Aminoacetone = H+ + L-2-Amino-3-oxobutanoate
- BiGG AOBUTDxs (L-2-amino-3-oxobutanoate decarboxylation (spontaneous)): CO2 CO2 + Aminoacetone = H+ + L-2-Amino-3-oxobutanoate
- KEGG R03758: Aminoacetone + CO2 <=> L-2-Amino-3-oxobutanoic acid
- MetaCyc THREOSPON-RXN: L-2-amino-3-oxobutanoate + H+ => aminoacetone + CO2
- Rhea 25653: (2S)-2-amino-3-oxobutanoate + H(+) = aminoacetone + CO2
- ModelSEED rxn02666 (R03758; L-2-amino-3-oxobutanoate decarboxylation (spontaneous)): CO2 + Aminoacetone = H+ + L-2-Amino-acetoacetate
- ModelSEED rxn33515 (L-2-amino-3-oxobutanoate decarboxylation (spontaneous); rxn771_v): CO2 + Aminoacetone = H+ + L-2-Amino-acetoacetate
- ModelSEED rxn33517 (L-2-amino-3-oxobutanoate decarboxylation (spontaneous); rxn771_x): CO2 + Aminoacetone = H+ + L-2-Amino-acetoacetate
- VMH AOBUTDs: h + L-2-amino-3-oxobutanoic acid => Carbon dioxide + ammonioacetone
- VMH AOBUTDsm: h + L-2-amino-3-oxobutanoic acid => Carbon dioxide + ammonioacetone
